Mitochondrial carrier deficiency associated with shuttle disturbances (SBML model, repository wikipathways/sr24-curation)

Publication: PMID 32296576

Amino acid metabolism in triple-negative breast cancer cells. The glutamine, serine and glycine metabolic pathways are significantly upregulated. The upregulated expression of key genes within the glutamine, serine and glycine metabolic pathways have also been observed in triple-negative breast cancer cells Associated to the main shuttles described in figure 43.2 in the second edition of "Physician’s Guide to the Diagnosis, Treatment, and Follow-Up of Inherited Metabolic Diseases" by Blau et al. Reflecting the pathway as shown in Figure 43.2 of Blau et al. "Physician’s guide to the diagnosis, treatment, and follow-up of inherited metabolic diseases"
[Label:f4295] Label cannot be part of reaction. Tranforming to Unknown [Label:f468c] Label cannot be part of reaction. Tranforming to Unknown [Label:cf2b7] Label cannot be part of reaction. Tranforming to Unknown

Compartments: Mitochondrion (size 1); default (size 1)

Species
- H+ [default]: symbol species_0; initial 0; CHEBI:24636
- aspartate [Mitochondrion]: symbol species_1; initial 0; CHEBI:29995
- SLC25A22: symbol species_2; in Mitochondrion; initial 0; Ensembl ENSG00000177542. Mitochondrial membrane transporter
- GOT2: symbol species_3; in Mitochondrion; initial 0; Ensembl ENSG00000125166
- SLC25A12: symbol species_4; in Mitochondrion; initial 0; Ensembl ENSG00000115840. Mitochondrial membrane transporter
- DEE82: symbol species_5; in Mitochondrion; initial 0; OMIM:618721. DEVELOPMENTAL AND EPILEPTIC ENCEPHALOPATHY 82
- aspartate [default]: symbol species_6; initial 0; CHEBI:29995
- DEE39: symbol species_7; in Mitochondrion; initial 0; OMIM:612949. DEVELOPMENTAL AND EPILEPTIC ENCEPHALOPATHY 39 WITH LEUKODYSTROPHY
- 2-oxoglutarate: symbol species_8; in Mitochondrion; initial 0; HMDB HMDB0000208
- GLUD1: symbol species_9; in Mitochondrion; initial 0; Ensembl ENSG00000148672
- SLC25A13: symbol species_10; in Mitochondrion; initial 0; Ensembl ENSG00000004864. Mitochondrial membrane transporter
- oxaloacetate: symbol species_11; in Mitochondrion; initial 0; HMDB HMDB0000223
- Oxidative phosphorylation: symbol species_12; in Mitochondrion; initial 0
- NICCD
CTLN2: symbol species_13; in Mitochondrion; initial 0
- glutamate [default]: symbol species_14; initial 0; PubChem 33032
- DEE3: symbol species_15; in Mitochondrion; initial 0; OMIM:609304. DEVELOPMENTAL AND EPILEPTIC ENCEPHALOPATHY 3
- glutamate [Mitochondrion]: symbol species_16; initial 0; PubChem 33032
- TCA Cycle: symbol species_17; in Mitochondrion; initial 0
- H+ [Mitochondrion]: symbol species_18; initial 0; CHEBI:24636

Reactions
1. ab1af (biochemical reaction): glutamate [default] + DEE3 + H+ [default] => glutamate [Mitochondrion] + H+ [Mitochondrion]
   catalyst: SLC25A22
2. id82ed4a58 (biochemical reaction): oxaloacetate => TCA Cycle
3. idb392db48 (biochemical reaction): glutamate [Mitochondrion] => 2-oxoglutarate
   catalyst: GLUD1
4. id44d726aa (biochemical reaction): TCA Cycle => Oxidative phosphorylation
5. idf19b1116 (biochemical reaction): 2-oxoglutarate => TCA Cycle
6. e5ac7 (biochemical reaction): glutamate [default] + NICCD
CTLN2 + DEE39 + aspartate [Mitochondrion] => glutamate [Mitochondrion] + aspartate [default] + aspartate [default]
   catalysts: SLC25A13, SLC25A12
7. idca6bec36 (biochemical reaction): aspartate [Mitochondrion] + DEE82 <=> oxaloacetate + 2-oxoglutarate + glutamate [Mitochondrion]
   catalyst: GOT2